GDNF signaling (part 1 of 2)
Homo sapiens pathway, WikiPathways WP5143
Classified as: signaling pathway

This pathway shows molecules involved in ligand-receptor interactions and GDNF (Glial cell line-derived neurotrophic factor) receptor activated downstream molecular events including molecular association, enzyme catalysis, translocation, and gene regulation.  Information about post-translational modification sites and residues is also depicted.

Interactions (the order is not curated; it follows the arrows of the diagram):
1. RET {Y981, Y1096, Y1062, Y687, Y1015, T675, Y905, S696} -> PDLIM7 (PMID 8662982)
2. RET {Y981, Y1096, Y1062, Y687, Y1015, T675, Y905, S696} -> GRB10 (PMID 8662982)
3. RET {Y981, Y1096, Y1062, Y687, Y1015, T675, Y905, S696} -> SHC1 {Y427} (PMID 20682772, 8663426, 10208419, 9393871, 9047384, 10409632, 9299438)
4. RET {Y981, Y1096, Y1062, Y687, Y1015, T675, Y905, S696} -> CRK {P} (PMID 10208419, 9393871)
5. RET {Y981, Y1096, Y1062, Y687, Y1015, T675, Y905, S696} -> DOK6 {P} (dashed line; PMID 15286081)
6. RET {Y981, Y1096, Y1062, Y687, Y1015, T675, Y905, S696} -> GAB2 (PMID 20682772)
7. RET {Y981, Y1096, Y1062, Y687, Y1015, T675, Y905, S696} -> DOK4 {P} (dashed line; PMID 16820412)
8. RET {Y981, Y1096, Y1062, Y687, Y1015, T675, Y905, S696} -> PLCG1 {Y783} (PMID 8662982, 10409632, 16294336)
9. RET {Y981, Y1096, Y1062, Y687, Y1015, T675, Y905, S696} -> NCK1 (PMID 10208419)
10. RET {Y981, Y1096, Y1062, Y687, Y1015, T675, Y905, S696} -> FRS2 {P} (PMID 8910618, 11360177)
11. RET {Y981, Y1096, Y1062, Y687, Y1015, T675, Y905, S696} -> PTPN11 (PMID 20682772)
12. RET {Y981, Y1096, Y1062, Y687, Y1015, T675, Y905, S696} -> PIK3R1 (PMID 10208419, 10652352)
13. RET {Y981, Y1096, Y1062, Y687, Y1015, T675, Y905, S696} -> SPRY2 (dashed line; PMID 21070764)
14. RET {Y981, Y1096, Y1062, Y687, Y1015, T675, Y905, S696} -> MAP3K3 (dashed line; PMID 11237712)
15. RET {Y981, Y1096, Y1062, Y687, Y1015, T675, Y905, S696} -> BRAF (dashed line; PMID 18497757)
16. RET {Y981, Y1096, Y1062, Y687, Y1015, T675, Y905, S696} -> MAPK14 {T180, Y182} (dashed line; PMID 11002419)
17. RET {Y981, Y1096, Y1062, Y687, Y1015, T675, Y905, S696} -> MAPK8 {P} (dashed line; PMID 20682772, 11002419, 15289335, 16537917)
18. SHC1 {Y427} -> GRB2 (PMID 11002419, 9299438, 11360177)
19. SHC1 {Y427} -> GAB1 {P} (PMID 11002419, 11360177)
20. SHC1 {Y427} -> PTPN11 (PMID 20682772)
21. SHC1 {Y427} -> NRAS {GTP} (dashed line; PMID 10995764, 15289335)
22. GRB2 -> NCK1 (PMID 11002419)
23. GRB2 -> FRS2 {P} (PMID 11360177)
24. GAB1 {P} -> PIK3R1 (PMID 10448070, 11002419)
25. PTPN11 -> In MN1 cells (dashed line; PMID 20682772)
26. PTPN11 -> AKT1 {S473, T308} (dashed line; PMID 20682772)
27. AKT1 {S473, T308} -> AKT1 {S473, T308} (dashed line; PMID 17540362)
28. AKT1 {S473, T308} -> MTOR {S2448, S2481} (dashed line; PMID 22534065)
29. AKT1 {S473, T308} -> RPTOR {S863} (dashed line; PMID 28408662)
30. AKT1 {S473, T308} -> FOXO1 {T24, S256} (dashed line; PMID 10652352)
31. AKT1 {S473, T308} -> SP1 {P} (dashed line; PMID 30040982)
32. AKT1 {S473, T308} -> GSK3B {S9} (dashed line; PMID 16996218, 27316313)
33. AKT1 {S473, T308} -> RPS6KB1 {T412} (dashed line; PMID 25409876)
34. AKT1 {S473, T308} -> MYCN {P} (dashed line; PMID 17222400)
35. AKT1 {S473, T308} drives transcription or translation of HIF1A (dashed line; PMID 24165321)
36. AKT1 {S473, T308} drives transcription or translation of CXCL8 RNA (dashed line; PMID 12056817)
37. AKT1 {S473, T308} drives transcription or translation of SLC1A3 RNA (dashed line; PMID 18064044)
38. AKT1 {S473, T308} -> Protection of dopaminergic neurons (dashed line; PMID 23292232)
39. AKT1 {S473, T308} -> Neurite outgrowth & survival of sympathetic Neurons (dashed line; PMID 20682772, 11713247)
40. AKT1 {S473, T308} -> Maintainance of latency/suppression of HSV-1 reactivation (dashed line; PMID 20951966)
41. AKT1 {S473, T308} -> Neuronal survival (dashed line; PMID 16549499)
42. AKT1 {S473, T308} -> Dental pulp stem cell migration (dashed line; PMID 28581212)
43. MTOR {S2448, S2481} -> APP (dashed line; PMID 22534065)
44. MTOR {S2448, S2481} -> Proliferation of permatogonial progenitor cells (dashed line; PMID 28408662)
45. SP1 {P} -> SP1 {P} (dashed line; PMID 30040982)
46. SP1 {P} drives transcription or translation of ST3GAL1 RNA (dashed line; PMID 30040982)
47. ST3GAL1 RNA -> Positive feedback loop of ST3GAL1 & GDNF/GFRA1 pathway in breast cancers (dashed line; PMID 30040982)
48. GSK3B {S9} -> Enteric neuronal survival (dashed line; PMID 16996218)
49. GSK3B {S9} -> Activation of hedgehog pathway and proliferation & tumor growth (dashed line; PMID 27316313)
50. MYCN {P} -> Spermatogonial stem cell renewal (dashed line; PMID 17222400)
51. HIF1A drives transcription or translation of VEGFA (dashed line; PMID 24165321)
52. VEGFA drives transcription or translation of VEGFA (dashed line; PMID 24165321, 30176167)
53. VEGFA -> Metastasis & migration of HCT116 & SW480 colon cancer cells and U251 glioblastoma cell line (dashed line; PMID 24165321, 30176167)
54. VEGFA -> VEGFA (dashed line; PMID 24165321, 30176167)
55. VEGFA -> VEGFA signaling (dashed line; PMID 24165321, 30176167)
56. SLC1A3 RNA is linked to SLC1A3 RNA
57. NRAS {GTP} -> RAF1 {P} (dashed line; PMID 10409632)
58. RAF1 {P} -> MAP2K1 {P} (dashed line; PMID 10409632)
59. CRK {P} -> RASA1 (PMID 10208419)
60. CRK {P} -> BCAR1 {P} (PMID 10208419)
61. CRK {P} -> PTK2 {Y576} (PMID 10208419)
62. PTK2 {Y576} -> PXN {Py} (dashed line; PMID 11581189)
63. PXN {Py} -> Migration of corneal epithelial cells (dashed line; PMID 11581189)
64. PXN {Py} -> Schwann cell migration and axonal growth in hippocampal and cortical neurons (dashed line; PMID 12837245)
65. GAB2 -> PTPN11 (PMID 20682772)
66. DOK4 {P} -> RAP1A {GTP} (dashed line; PMID 16820412)
67. RAP1A {GTP} -> RAF1 {P} (dashed line; PMID 16820412)
68. SPRY2 -| MAPK1 {T185, Y187} (dashed line; PMID 21070764)
69. MAP3K3 -> MAP2K5 (dashed line; PMID 11237712)
70. MAP2K5 -> MAPK7 (dashed line; PMID 11237712)
71. MAPK7 -> MEF2C (dashed line; PMID 11237712)
72. BRAF -> CHUK {S180} (dashed line; PMID 18497757)
73. MAPK14 {T180, Y182} drives transcription or translation of HIF1A (dashed line; PMID 24165321)
74. MAPK14 {T180, Y182} -> (PPARG RNA, FASN RNA, SREBF1 RNA, FABP4 RNA, PPARGC1A RNA) (dashed line; PMID 24458024, 26564715)
75. MAPK14 {T180, Y182} drives transcription or translation of CXCL8 RNA (dashed line; PMID 12056817)
76. (PPARG RNA, FASN RNA, SREBF1 RNA, FABP4 RNA, PPARGC1A RNA) -> Suppression of triglycerides accumulation in 3T3-L1 adipocytes and HepG2 cells (dashed line; PMID 24458024, 26564715)
77. RET {Y981, Y1096, Y1062, Y687, Y1015, T675, Y905, S696} -> PTPN11 (promoted by PRKACA; PMID 20682772)
78. RET {Y981, Y1096, Y1062, Y687, Y1015, T675, Y905, S696} -> Neuronal differentiation of PC12 cells (dashed line; PMID 20682772)
79. RET {Y981, Y1096, Y1062, Y687, Y1015, T675, Y905, S696} -> GRB2 (PMID 9764818, 9393871, 10409632)
80. RET {Y981, Y1096, Y1062, Y687, Y1015, T675, Y905, S696} -> SH2B2 (PMID 16569669)
81. RET {Y981, Y1096, Y1062, Y687, Y1015, T675, Y905, S696} -> RAP1GAP (PMID 20877310)
82. SH2B2 -> ERK/AKT independent signaling pathway (dashed line; PMID 16569669)
83. RAP1GAP -| RAP1A {GTP} (dashed line; PMID 20877310)
84. RET {Y981, Y1096, Y1062, Y687, Y1015, T675, Y905, S696} -> PLCG1 {Y783} (PMID 8628282, 22355350)
85. MAPK1 {T185, Y187} -| KCND2 (dashed line; PMID 11593232)
86. KCND2 -> Excitation of Dopaminergic neurons in midbrain (dashed line; PMID 11593232)
87. RET {Y981, Y1096, Y1062, Y687, Y1015, T675, Y905, S696} -> DSG2 (dashed line; PMID 31205031)
88. RET {Y981, Y1096, Y1062, Y687, Y1015, T675, Y905, S696} -> AP2M1 (PMID 26304132)
89. RET {Y981, Y1096, Y1062, Y687, Y1015, T675, Y905, S696} -> VAV2 {P} (PMID 26147533)
90. RET {Y981, Y1096, Y1062, Y687, Y1015, T675, Y905, S696} -> EZR {Y354, Y478} (PMID 32146264)
91. DSG2 -> DSG2-mediated adhesion in enterocytes (dashed line; PMID 31205031)
92. AP2M1 -> Clathrin-mediated internalization of RET-51 isoform complex (dashed line; PMID 26304132)
93. VAV2 {P} -> SLC6A3 (PMID 26147533)
94. SLC6A3 -> Regulation of Dopamine transporter trafficking (dashed line; PMID 26147533)
95. EZR {Y354, Y478} -> RHOA {GTP} (dashed line; PMID 32146264)
96. EZR {Y354, Y478} -> Ezrin- associated fliopedia formation (dashed line; PMID 32146264)
97. RHOA {GTP} -> PTK2 {Y576} (dashed line; PMID 10208419)
98. RHOA {GTP} -> ROCK1 {P} (dashed line; PMID 17522305, 32146264)
99. FAT4 -> GFRA1 {O-Sial} (promoted by Regulation of GDNF-GFRA1-RET complex assembly; dashed line; PMID 30853441)
100. GFRA1 {O-Sial} -> MAPK1 {T185, Y187} (dashed line; PMID 10601639)
101. GDNF -> NCAM1 (PMID 12837245)
102. NCAM1 -> AGRN (PMID 16086701)
103. NCAM1 -> FYN {P} (PMID 12837245)
104. NCAM1 -> PTK2 {Y576} (dashed line; PMID 12837245)
105. NCAM1 -> Proliferation of immature sertoli cells (dashed line; PMID 20955573)
106. AGRN -> GFRA1 {O-Sial} (PMID 16086701)
107. GFRA1 {O-Sial} -> ITGB1 (PMID 18465789)
108. ITGB1 -> SHC1 {Y427} (PMID 18465789)
109. GDNF -> GFRA1 {O-Sial} (PMID 8657309, 8674117)
110. GDNF + Monosialotetrahexosylganglioside -> GFRA1 {O-Sial} (PMID 8657309, 8674117)
111. GDNF -> GFRA2 (PMID 9608533, 9182803)
112. GFRA2 -> RET (PMID 9182803)
113. GDNF -> RET
114. GDNF -> GFRA3 (PMID 9608533)
115. GDNF -> GFRA1 (PMID 9608533, 8674117)
116. GDNF -> SORL1 (PMID 23333276)
117. GDNF -> SORL1 (dashed line; PMID 23333276)
118. GFRA1:GDNF complex -> High-affinity binding (RET:RET {Y981, Y1096, Y1062, Y687, Y1015, T675, Y905, S696}:GDNF:GFRA1 {O-Sial} complex) (dashed line; PMID 9608533, 8674117)
119. GFRA1:GDNF complex -> GDNF:SORL1 complex (dashed line; PMID 23333276)
120. GDNF:SORL1 complex -> 2xGDNF:GFRA1:SORL1 complex (dashed line; PMID 23333276)
121. 2xGDNF:GFRA1:SORL1 complex -> 2xGDNF:GFRA1:SORL1 complex (dashed line; PMID 23333276)
122. 2xGDNF:GFRA1:SORL1 complex -> GFRA1 sorting to Trans- Golgi network (dashed line; PMID 23333276)
123. 2xGDNF:GFRA1:SORL1 complex -> Lysosomal processing of GDNF (dashed line; PMID 23333276)
124. GDNF -> GFRA1 (dashed line; PMID 9608533, 8674117)
125. GFRA1 -> SORL1 + RET:GFRA1:SORL1 complex (PMID 23333276)
126. RET:GFRA1:SORL1 complex -> RET:GFRA1:SORL1 complex (dashed line; PMID 23333276)
127. MET {P} -> Branching morphogenesis (dashed line; PMID 12682085)
128. RET {K1060, K1107} -> CD2AP (PMID 24425877, 18753381)
129. CD2AP -> CBLC (PMID 24425877, 18753381)
130. CBLC -> RET {K1060, K1107} (PMID 24425877, 18753381)
131. GFRA1 -> SRC {Y419} + MET {P} (PMID 10601639)
132. GFRA1 -> ATF1 {P} (dashed line; PMID 10601639)
133. S1PR3 {P} -> MAPK1 {T185, Y187} (dashed line; PMID 21769916)
134. RET {Y981, Y1096, Y1062, Y687, Y1015, T675, Y905, S696} -> pHEndEC F-actin cytoskeletal filament relocation to intercellular membranes (dashed line; PMID 22326552)
135. RET {Y981, Y1096, Y1062, Y687, Y1015, T675, Y905, S696} -> EphA (PMID 22304922)
136. RET {Y981, Y1096, Y1062, Y687, Y1015, T675, Y905, S696} -> TGFBR1 (PMID 31171625, 23921591)
137. RET {Y981, Y1096, Y1062, Y687, Y1015, T675, Y905, S696} -> ITGA3 (dashed line; PMID 19710172, 30193894)
138. RET {Y981, Y1096, Y1062, Y687, Y1015, T675, Y905, S696} -> ITGB3 (dashed line; PMID 19399830, 32146264)
139. RET {Y981, Y1096, Y1062, Y687, Y1015, T675, Y905, S696} -> CDH2 {Y860} (dashed line; PMID 23292232)
140. RET {Y981, Y1096, Y1062, Y687, Y1015, T675, Y905, S696} -> NCS1 (dashed line; PMID 16549499)
141. RET {Y981, Y1096, Y1062, Y687, Y1015, T675, Y905, S696} -> SRC {Y419} (PMID 20682772, 10409632, 10774729, 11222636)
142. RET {Y981, Y1096, Y1062, Y687, Y1015, T675, Y905, S696} -> GRB10 (PMID 7665556)
143. RET {Y981, Y1096, Y1062, Y687, Y1015, T675, Y905, S696} -> GRB7 {P} (PMID 8631863, 10208419)
144. RET {Y981, Y1096, Y1062, Y687, Y1015, T675, Y905, S696} -> DOK1 {P} (dashed line; PMID 10448070)
145. RET {Y981, Y1096, Y1062, Y687, Y1015, T675, Y905, S696} -> LRIG1 (PMID 18171921)
146. RET {Y981, Y1096, Y1062, Y687, Y1015, T675, Y905, S696} -> SRC family kinases (dashed line; PMID 31041846)
147. RET {Y981, Y1096, Y1062, Y687, Y1015, T675, Y905, S696} -> PCDHA4 {P} (PMID 20616001)
148. RET {Y981, Y1096, Y1062, Y687, Y1015, T675, Y905, S696} -> RABEP1 {P} (dashed line; PMID 19290620)
149. RET {Y981, Y1096, Y1062, Y687, Y1015, T675, Y905, S696} -> PRKAR2A {P} (dashed line; PMID 16086701)
150. RET {Y981, Y1096, Y1062, Y687, Y1015, T675, Y905, S696} -> LYN {P} (dashed line; PMID 17222400)
151. RET {Y981, Y1096, Y1062, Y687, Y1015, T675, Y905, S696} -> RHOA {GTP} (dashed line; PMID 10208419, 15289335, 32146264)
152. RET {Y981, Y1096, Y1062, Y687, Y1015, T675, Y905, S696} -> RAC1 {GTP} (dashed line; PMID 15289335)
153. RET {Y981, Y1096, Y1062, Y687, Y1015, T675, Y905, S696} -> SPHK1 (dashed line; PMID 21769916)
154. RET {Y981, Y1096, Y1062, Y687, Y1015, T675, Y905, S696} -> MAP3K14 (dashed line; PMID 23590664)
155. RET {Y981, Y1096, Y1062, Y687, Y1015, T675, Y905, S696} -> YWHAZ {P} (this step -> FMOD (transcription/translation); dashed line; PMID 19290620)
156. RET {Y981, Y1096, Y1062, Y687, Y1015, T675, Y905, S696} -> HSPB1 {S82} (dashed line; PMID 19290620)
157. RET {Y981, Y1096, Y1062, Y687, Y1015, T675, Y905, S696} -> ESR1 {S118, S167} (dashed line; PMID 23650283, 20531297)
158. RET {Y981, Y1096, Y1062, Y687, Y1015, T675, Y905, S696} drives transcription or translation of ADRB1 RNA (dashed line; PMID 24458024)
159. RET {Y981, Y1096, Y1062, Y687, Y1015, T675, Y905, S696} drives transcription or translation of NANOS2 RNA (dashed line; PMID 22102605)
160. RET {Y981, Y1096, Y1062, Y687, Y1015, T675, Y905, S696} drives transcription or translation of TH RNA (dashed line; PMID 12358785)
161. RET {Y981, Y1096, Y1062, Y687, Y1015, T675, Y905, S696} -> POU1F1 RNA (dashed line; PMID 17380130)
162. RET {Y981, Y1096, Y1062, Y687, Y1015, T675, Y905, S696} -> Migration of SOX1+ Enteric Ganglion precursors (dashed line; PMID 24107967)
163. EphA <-> EfnA (also taking part, side not shown in the drawing: Motor axon guidance; PMID 22304922)
164. TGFBR1 -> SMAD2 {S467} (dashed line; PMID 31171625)
165. ITGA3 -> Branching morphogenesis (dashed line; PMID 19710172)
166. CDH2 {Y860} -> AKT1 {S473, T308} (dashed line; PMID 23292232)
167. NCS1 -> AKT1 {S473, T308} (dashed line; PMID 16549499)
168. SRC {Y419} -> MAPK1 {T185, Y187} (dashed line; PMID 11222636)
169. SRC {Y419} -> PLCG1 {Y783} (PMID 10601639)
170. SRC {Y419} -> EZR {Y354, Y478} (PMID 32146264)
171. SRC {Y419} -> Survival of granule and sympathetic neurons (dashed line; PMID 11222636)
172. SRC {Y419} -> AKT1 {S473, T308} (dashed line; PMID 11222636)
173. DOK1 {P} -> NCK1 (PMID 10448070)
174. DOK1 {P} -> RASA1 (PMID 10448070)
175. LRIG1 -| Translocation to lipid rafts (dashed line; PMID 18171921)
176. LRIG1 -| GDNF-RET interaction (dashed line; PMID 18171921)
177. SRC family kinases drives transcription or translation of (BCL6B, ETV5, LHX1) (dashed line; PMID 31041846)
178. (BCL6B, ETV5, LHX1) -> Self-renewal in female germline stem Cells (dashed line; PMID 31041846)
179. PRKAR2A {P} -> CREB1 {S133} (dashed line; PMID 16086701)
180. CREB1 {S133} <-> CREB1 {S133} (dashed line; PMID 20132484)
181. CREB1 {S133} -> ATF1 {P} (dashed line; PMID 10409632)
182. CREB1 {S133} drives transcription or translation of EGR1 RNA (dashed line; PMID 20132484)
183. MAP3K14 -> CHUK {S180} (dashed line; PMID 23590664, 11002419, 22230667)
184. HSPB1 {S82} <-> HSPB1 {S82} (dashed line; PMID 19290620)
185. ESR1 {S118, S167} drives transcription or translation of (TFF1 RNA, PGR RNA, TOP2A RNA) (dashed line; PMID 23650283)
186. (TFF1 RNA, PGR RNA, TOP2A RNA) -> GDNF-dependent Drug resistance in ER+ breast cancer cells (dashed line; PMID 23650283)
187. NANOS2 RNA -> Suppression of Differentiation of Spermatogonial Stem Cells (dashed line; PMID 22102605)
188. TH RNA -> Dopamine biosynthesis (dashed line; PMID 12358785)
189. POU1F1 RNA -> Anti- apoptosis (dashed line; PMID 17380130)
190. ST3GAL1 -> GFRA1 {O-Sial} (PMID 30040982)
191. CD2AP:CBLC complex -> Degradation of RET or dissociation of CD2AP/CBLC complex from RET receptor (dashed line; PMID 24425877, 18753381)
192. PTEN -| AKT1 {S473, T308} (dashed line; PMID 17540362)
193. PCDHGB7 {P} -> Statbilization of active RET (dashed line; PMID 20616001)
194. Statbilization of active RET -> In motor neuron CAD, and Superior Cervical Ganglia Cells (dashed line; PMID 20616001)
195. YES1 {P} -> AKT1 {S473, T308} (dashed line; PMID 17222400)
196. PLCG2 {P} -> CREB1 {S133} (dashed line; PMID 10409632)
197. PIP2 -> IP3 (promoted by PLCG2 {P}; PMID 22355350)
198. PIP2 -> DAG (PMID 22355350)
199. IP3 -> ITPR1 (dashed line; PMID 22355350)
200. IP3 -> ITPR2 (dashed line; PMID 22355350)
201. IP3 -> ITPR3 (dashed line; PMID 22355350)
202. DAG -> PKCs (dashed line; PMID 16086701)
203. PKCs -> CREB1 {S133} (dashed line; PMID 16086701)
204. PKCs drives transcription or translation of CXCL8 RNA (dashed line; PMID 12056817)
205. PIP2 -> PIP3 (promoted by PIK3CB {P}; dashed line)
206. PIP3 -> PDPK1 (dashed line; PMID 18497757)
207. PDPK1 -> AKT1 {S473, T308} (dashed line; PMID 10652352)
208. RET -> Regulation of GDNF-induced neurotropic activity by endocytosis of RET (dashed line; PMID 23333276)
209. PIK3CB {P} -> RHOA {GTP} (dashed line; PMID 10208419, 11581189)
210. PIK3CB {P} -> RASA1 (dashed line; PMID 10208419)
211. PIK3CB {P} -> BCAR1 {P} (dashed line; PMID 10208419)
212. PIK3CB {P} -> AKT3 {P} (dashed line; PMID 31041846)
213. PIK3CB {P} -> PTK2 {Y576} (dashed line; PMID 10208419)
214. PIK3CB {P} -> PXN {Py} (dashed line; PMID 10208419)
215. PIK3CB {P} -> NFKB2 (dashed line; PMID 11002419)
216. AKT3 {P} drives transcription or translation of (CCNA2, CCNB1, CCNE1, MYC) (dashed line; PMID 31041846)
217. (CCNA2, CCNB1, CCNE1, MYC) -> Self-renewal in female germline stem Cells (dashed line; PMID 31041846)
218. PRKACA -> RET {Y981, Y1096, Y1062, Y687, Y1015, T675, Y905, S696} (PMID 20682772)
219. SMAD3 {S425, S423} -> Hepatic stellate cell activation (dashed line; PMID 31171625)
220. Ca²⁺ -> Ca²⁺ (dashed line; PMID 22355350)
221. Ca²⁺ -> PKCs (dashed line; PMID 16086701)
222. Ca²⁺ -> MAPK1 {T185, Y187} (dashed line; PMID 22355350)
223. Ca²⁺ -> CAMK2A {P} (dashed line; PMID 22355350)
224. Sphingosine -> Sphingosine- 1-Phosphate (promoted by SPHK1; dashed line; PMID 21769916)
225. Sphingosine- 1-Phosphate -> Sphingosine- 1-Phosphate (dashed line; PMID 21769916)
226. ROCK2 {P} -> Neurite outgrowth (dashed line; PMID 17522305)
227. ROCK2 {P} -> Cell migration and chemotaxis of HCC1833 and A549 cells (dashed line; PMID 32146264)
228. IKBKB {P} -> NFKBIA {P} (dashed line; PMID 18497757)
229. NFKBIA {P} -> NFKB2 (dashed line; PMID 23590664, 22230667)
230. NFKBIA {P} -> Degradation (dashed line; PMID 11002419)
231. MAP2K2 {P} -> MAPK1 {T185, Y187} (dashed line; PMID 10409632, 15289335)
232. MAP2K2 {P} -> MAPK8 {P} (dashed line; PMID 16537917)
233. (MAPK1 {T185, Y187}, MAPK3 {T202, Y204}) -> CREB1 {S133} (dashed line; PMID 10409632, 11002419, 20132484, 16086701)
234. MAPK3 {T202, Y204} <-> MAPK1 {T185, Y187} (dashed line; PMID 10409632, 11581189)
235. NFKB2:RELA {S536} complex <-> NFKB2:RELA {S536} complex (dashed line; PMID 22230667, 18703048, 18534259)
236. MAPK9 {P} drives transcription or translation of FGF2 RNA (dashed line; PMID 16537917)
237. Protein- protein interactions -> Between RET and other proteins and also between other proteins (without information on phosphosite specificity)
238. 14-3-3s -> GSK3B {S9} (PMID 16996218)
239. CAMK2B {P} -> Migration of neurons to cortical plate (dashed line; PMID 22355350)
240. (MAPK3 {Y204, T202}, MAPK1 {T185, Y187}) -> ELK1 {P} (PMID 11581189, 17388787)
241. RELA {S536} drives transcription or translation of BCL2 (dashed line; PMID 23590664)
242. RELA {S536} drives transcription or translation of ITGA5 RNA (dashed line; PMID 19399830)
243. RELA {S536} drives transcription or translation of CALB1 RNA (dashed line; PMID 18703048)
244. CALB1 RNA -> In substantia nigra neurons (dashed line; PMID 18703048)
245. MAPK3 {Y204, T202} -> CEBPB (dashed line; PMID 21769916)
246. MAPK3 {Y204, T202} drives transcription or translation of GAD1 (dashed line; PMID 20132484)
247. MAPK3 {Y204, T202} drives transcription or translation of LIF RNA (dashed line; PMID 15572029)
248. MAPK3 {Y204, T202} drives transcription or translation of CXCL8 RNA (dashed line; PMID 12056817)
249. MAPK3 {Y204, T202} drives transcription or translation of ITGA5 RNA (dashed line; PMID 19399830)
250. MAPK3 {Y204, T202} drives transcription or translation of FOS RNA (dashed line; PMID 10409632, 17962702)
251. MAPK3 {Y204, T202} -> Neurite outgrowth (dashed line; PMID 27463736)
252. MAPK3 {Y204, T202} -> Neurite outgrowth & survival of sympathetic Neurons (dashed line; PMID 20682772, 11713247)
253. MAPK3 {Y204, T202} -> Migration and Invasion of Pancreatic Carcinoma Cells (dashed line; PMID 15289335)
254. MAPK3 {Y204, T202} -> Proliferation of immature sertoli cells (dashed line; PMID 20955573)
255. MAPK3 {Y204, T202} -> Calbindin- positive striatal neuron differentiation (dashed line; PMID 16323212)
256. MAPK3 {Y204, T202} -> Dental pulp stem cell migration (dashed line; PMID 28581212)
257. CEBPB drives transcription or translation of GAP43 RNA (dashed line; PMID 21769916)
258. FOS RNA -> Spermatogonial stem cell proliferation (dashed line; PMID 17962702, 25684228)
259. FOS RNA -> In MN1 & RM33B cells (dashed line; PMID 10409632)
260. FOXO3 <-> FOXO1 {S256, T24} (also taking part, side not shown in the drawing: Survival of the enteric nervous system; dashed line; PMID 15866051)
261. Enzyme- substrate reactions -> Phosphorylation
262. FMOD drives transcription or translation of VEGFA (dashed line; PMID 30176167)
263. Leads to through prior unknown / known mechanisms -> Dependent on RET-Y905 phosphorylation (dashed line; Y905)
264. BCL2L2 -> In MN9D cells (dashed line; PMID 23590664)
265. In MN9D cells -> Protection of dopaminergic neurons from 6-OHDA toxicity (dashed line; PMID 23590664)
266. ADRB3 (ADCY9) RNA -> In brown adipocytes (dashed line; PMID 24458024)
267. SYN1 -> Enhancement of axonal sprouting, synaptic connectivity & GABAergic neurotransmission in the spinal cord (dashed line; PMID 20132484)
268. ITGB3 RNA -> Migration of chondrosarcoma cells (dashed line; PMID 19399830)